MNXR169125: reaction in the MetaNetX namespace

Reaction: a ganglioside GM3 (MNXM114649) + N-acetyl-beta-D-galactosamine (MNXM2543) = a ganglioside GM2 (MNXM1371023) + H2O (WATER)
Mass and charge balanced.
Compounds:
- a ganglioside GM3 (MNXM114649; chebi:79210), C27H43N2O21*2, charge -1, SMILES [*]C(=O)N[C@@H](CO[C@@H]1O[C@H](CO)[C@@H](O[C@@H]2O[C@H](CO)[C@H](O)[C@H](O[C@]3(C(=O)[O-])C[C@H](O)[C@@H](NC(C)=O)[C@H]([C@H](O)[C@H](O)CO)O3)[C@H]2O)[C@H](O)[C@H]1O)[C@@H]([*])O
- N-acetyl-beta-D-galactosamine (MNXM2543; chebi:28497), C8H15NO6, charge 0, SMILES CC(=O)N[C@@H]1[C@@H](O)[C@@H](O)[C@@H](CO)O[C@H]1O
- a ganglioside GM2 (MNXM1371023; chebi:79218), C35H56N3O26*2, charge -1, SMILES [*]C(=O)N[C@@H](CO[C@@H]1O[C@H](CO)[C@@H](O[C@@H]2O[C@H](CO)[C@H](O[C@@H]3O[C@H](CO)[C@H](O)[C@H](O)[C@H]3NC(C)=O)[C@H](O[C@]3(C(=O)[O-])C[C@H](O)[C@@H](NC(C)=O)[C@H]([C@H](O)[C@H](O)CO)O3)[C@H]2O)[C@H](O)[C@H]1O)[C@@H]([*])O
- H2O (WATER; mnx:WATER), H2O, charge 0, SMILES [H]O[H]

The same reaction in each source database:
- Rhea 47968: a ganglioside GM2 + H2O = a ganglioside GM3 + N-acetyl-beta-D-galactosamine
